Regulon: Zur regulon
Organism: Lactobacillus fermentum IFO 3956
Source: RegPrecise 3
Regulator type: Transcription factor
Regulation mode: repressor
Size: 5 genes in 3 operons
Method: comparative genomics reconstruction; positions are relative to the first gene's start codon
Biological process: Zinc homeostasis
Effector: Zinc ion, (Zn2+)
Regulator family: FUR
Regulator locus tag: LAF_1665
Regulog: Zur - Lactobacillaceae

Regulated operons:
Operon znuA-znuC-znuB
  Site: TTAATCGTAAGGATTACGATTTA at -48 (score 6.7)
  znuA (LAF_0191): Zinc ABC transporter, substrate-binding protein
  znuC (LAF_0192): Zinc ABC transporter, ATP-binding protein
  znuB (LAF_0193): Zinc ABC transporter, permease protein
Operon zur
  Site: AAAAACGTAATCATTACTAAAAA at -37 (score 5.8)
  zur (LAF_1665): Zinc homeostasis transcriptional regulator Zur, Fur family
Operon rpsN2
  Site: TAAATGGTAATAATTACTATTTG at -82 (score 6.5)
  rpsN2 (LAF_1127): Small subunit ribosomal protein S14, zinc-independent
